# L-seryl-tRNA(Sec) selenium transferase (selA, PA4808); also called Selenocysteine synthase, Sec synthase, Selenocysteinyl-tRNA(Sec) synthase

Organism: Pseudomonas aeruginosa PAO1
Location: Cytoplasm
General function: Involved in catalytic activity
Specific function: Converts seryl-tRNA(Sec) to selenocysteinyl-tRNA(Sec) required for selenoprotein biosynthesis. Requires selenophosphate as the selenium-donor molecule

## Reactions
L-Seryl-tRNA(Sec) + Phosphoroselenoic acid <=> L-Selenocysteinyl-tRNA(Sec) + Phosphate
L-seryl-tRNA(Sec) + Phosphoroselenoic acid => L-selenocysteinyl-tRNA(Sec) + Inorganic phosphate

## Metabolites
Hydrogen ion; Inorganic phosphate; Phosphate; Phosphoroselenoic acid

## Gene Ontology
Component: cell part; cytoplasm; intracellular part
Function: catalytic activity; L-seryl-tRNASec selenium transferase activity; selenotransferase activity; transferase activity; transferase activity, transferring selenium-containing groups
Process: biosynthetic process; cellular macromolecule biosynthetic process; macromolecule biosynthetic process; metabolic process; selenocysteine incorporation; translational elongation; translational readthrough